Primary sclerosing cholangitis
KEGG disease H01684
Category: Digestive system disease

Primary sclerosing cholangitis (PSC) is a rare progressive disease of the liver characterized by cholestasis and bile duct fibrosis, leading to decreased quality of life, cirrhosis, and the need for liver transplantation within an average of 12 years. The disease occurs in children and adults, and is closely linked with inflammatory bowel disease (IBD), most often ulcerative colitis (UC). The clinical presentation is variable. Typical symptoms include right upper quadrant abdominal discomfort, fatigue, pruritus, and weight loss. The most frequent abnormal physical exam findings are jaundice, hepatomegaly, and splenomegaly. The pathogenesis of PSC remains unclear but hypotheses include genetic factors lymphocyte recruitment and activation, portal bacteraemia, and bile salt toxicity. Ursodeoxycholic acid (UDCA) is widely used for PSC patients and UDCA can lead to improvements in serum hepatobiliary enzymes. UDCA has been tested alone and in combination with corticosteroids or other immunosuppressant agents. However, there is no medical treatment for PSC with enough evidence to show a delay in disease progression, and new therapy is needed.

Classification:
Human diseases in ICD-11 classification > 13 Diseases of the digestive system > Diseases of liver > DB96  Autoimmune liver disease

Comment:
See also H01227 Inflammatory bowel disease (IBD) and H01466 ulcerative colitis (UC).

Cross-references:
ICD-11: DB96.2
MeSH: D015209
OMIM: 613806

References:
Saadi M et al. A Review of the Challenges Associated with the Diagnosis and Therapy of Primary Sclerosing Cholangitis. J Clin Transl Hepatol 2:45-52 (2014) doi:10.14218/JCTH.2013.00021
Nayagam JS et al. Controversies in the management of primary sclerosing cholangitis. World J Hepatol 8:265-72 (2016) doi:10.4254/wjh.v8.i5.265
Mizuno S et al. Bezafibrate for the treatment of primary sclerosing cholangitis. J Gastroenterol 45:758-62 (2010) doi:10.1007/s00535-010-0204-x
